ZNF296 (zinc finger protein 296)
Homo sapiens, CollecTRI

Content: signed transcription factor to target gene interactions collected from curated and text-mined resources

Targets with no sign in the literature, counted as activated by default (2):
- LEFTY1 (left-right determination factor 1): ExTRI; PMID 24161396
- MPO (myeloperoxidase): ExTRI; PMID 19255975
